Proposed TLR/NFKB signaling pathway activation in a non-infectious, high VT mechanical ventilation experimental model
Mechanical ventilation modulates TLR4 and IRAK-3 in a non-infectious, ventilator-induced lung injury model. Jesús Villar, et al. Respir Res. 2010;11(1):27-27. PMC2841148, F6

Proposed TLR/NF-κB signaling pathway activation in a non-infectious, high VT mechanical ventilation experimental model. Overdistension induced by high VT mechanical ventilation produces endogenous ligands that are able to activate TLR-4 receptors. Subsequent activation of downstream intracellular adapter proteins, enhanced by the down-regulation of IRAK3 expression, leads to the degradation of Iκβα and activation of NF-κB, which gives rise to the expression of pro-inflammatory cytokines. Abbreviations: TLR-4: Toll-like receptor-4; IRAK: Interleukin-1 receptor-associated kinase; IκBα: Inhibitory kappa B alpha; NF-κB: Nuclear factor kappa B; IL-6: Interleukin-6; TNF-α: Tumor necrosis factor-alpha. TRAF: Tumor necrosis factor receptor-associated factor; VT: tidal volume.

Possible Homo sapiens genes, matched automatically to the figure's text: NFKBIA, TNF, IRAK2, IL6, NFKB1, TLR4, IRAK4, IRAK3
